RHEA:28366: lipopolysaccharide N-acetylmannosaminouronosyltransferase

Enzyme classification: EC 2.4.1.180, lipopolysaccharide N-acetylmannosaminouronosyltransferase
Equation: UDP-N-acetyl-alpha-D-mannosaminouronate + N-acetyl-alpha-D-glucosaminyl-di-trans,octa-cis-undecaprenyl diphosphate = beta-D-ManNAcA-(1->4)-alpha-D-GlcNAc-di-trans,octa-cis-undecaprenyl diphosphate + UDP + H(+)
Left side:
- UDP-N-acetyl-alpha-D-mannosaminouronate [UDP-N-acetyl-α-D-mannosaminouronate(3−)]: CHEBI:70731; formula C17H22N3O18P2, charge -3; SMILES CC(=O)N[C@@H]1[C@@H](OP(=O)([O-])OP(=O)([O-])OC[C@H]2O[C@@H](n3ccc(=O)[nH]c3=O)[C@H](O)[C@@H]2O)O[C@H](C(=O)[O-])[C@@H](O)[C@@H]1O
- N-acetyl-alpha-D-glucosaminyl-di-trans,octa-cis-undecaprenyl diphosphate [N-acetyl-α-D-glucosaminyl-1-diphospho-ditrans,polycis-undecaprenol(2−)]: CHEBI:62959; formula C63H103NO12P2, charge -2; SMILES CC(=O)N[C@H]1[C@@H](OP(=O)([O-])OP(=O)([O-])OC/C=C(/C)CC/C=C(/C)CC/C=C(/C)CC/C=C(/C)CC/C=C(/C)CC/C=C(/C)CC/C=C(/C)CC/C=C(/C)CC/C=C(\C)CC/C=C(\C)CCC=C(C)C)O[C@H](CO)[C@@H](O)[C@@H]1O
Right side:
- beta-D-ManNAcA-(1->4)-alpha-D-GlcNAc-di-trans,octa-cis-undecaprenyl diphosphate [β-D-ManNAcA-(1→4)-α-D-GlcNAc-1-diphospho-ditrans,polycis-undecaprenol(3−)]: CHEBI:61495; formula C71H113N2O18P2, charge -3; SMILES CC(=O)N[C@@H]1[C@H](O[C@H]2[C@H](O)[C@@H](NC(C)=O)[C@@H](OP(=O)([O-])OP(=O)([O-])OC/C=C(/C)CC/C=C(/C)CC/C=C(/C)CC/C=C(/C)CC/C=C(/C)CC/C=C(/C)CC/C=C(/C)CC/C=C(/C)CC/C=C(\C)CC/C=C(\C)CCC=C(C)C)O[C@@H]2CO)O[C@H](C(=O)[O-])[C@@H](O)[C@@H]1O
- UDP [UDP(3−)]: CHEBI:58223; formula C9H11N2O12P2, charge -3; SMILES O=c1ccn([C@@H]2O[C@H](COP(=O)([O-])OP(=O)([O-])[O-])[C@@H](O)[C@H]2O)c(=O)[nH]1
- H(+) [hydron]: CHEBI:15378; formula H, charge 1; SMILES [H+]
Reaction SMILES (left to right): CC(=O)N[C@@H]1[C@@H](OP(=O)([O-])OP(=O)([O-])OC[C@H]2O[C@@H](N3C=CC(=O)NC3=O)[C@H](O)[C@@H]2O)O[C@H](C(=O)[O-])[C@@H](O)[C@@H]1O.CC(=O)N[C@H]1[C@@H](OP(=O)([O-])OP(=O)([O-])OC/C=C(/C)CC/C=C(/C)CC/C=C(/C)CC/C=C(/C)CC/C=C(/C)CC/C=C(/C)CC/C=C(/C)CC/C=C(/C)CC/C=C(\C)CC/C=C(\C)CCC=C(C)C)O[C@H](CO)[C@@H](O)[C@@H]1O>>CC(=O)N[C@@H]1[C@H](O[C@H]2[C@H](O)[C@@H](NC(C)=O)[C@@H](OP(=O)([O-])OP(=O)([O-])OC/C=C(/C)CC/C=C(/C)CC/C=C(/C)CC/C=C(/C)CC/C=C(/C)CC/C=C(/C)CC/C=C(/C)CC/C=C(/C)CC/C=C(\C)CC/C=C(\C)CCC=C(C)C)O[C@@H]2CO)O[C@H](C(=O)[O-])[C@@H](O)[C@@H]1O.O=C1C=CN([C@@H]2O[C@H](COP(=O)([O-])OP(=O)([O-])[O-])[C@@H](O)[C@H]2O)C(=O)N1.[H+]
Status: approved, chemically balanced.
Gene Ontology function: GO:0047241 lipopolysaccharide N-acetylmannosaminouronosyltransferase activity
Cross-references: EcoCyc UDPMANACATRANS-RXN; MetaCyc UDPMANACATRANS-RXN; KEGG R04477

Enzymes curated in Swiss-Prot (62 proteins, 62 organisms):
- Escherichia coli (strain K12): wecG, UDP-N-acetyl-D-mannosaminuronic acid transferase (P27836; experimental; PMID:3275612)
- Citrobacter koseri (strain ATCC BAA-895 / CDC 4225-83 / SGSC4696): wecG, UDP-N-acetyl-D-mannosaminuronic acid transferase (A8ACU7; by sequence model)
- Cronobacter sakazakii (strain ATCC BAA-894) (Enterobacter sakazakii): wecG, UDP-N-acetyl-D-mannosaminuronic acid transferase (A7MQI6; by sequence model)
- Enterobacter sp. (strain 638): wecG, UDP-N-acetyl-D-mannosaminuronic acid transferase (A4WG18; by sequence model)
- Escherichia coli (strain 55989 / EAEC): wecG, UDP-N-acetyl-D-mannosaminuronic acid transferase (B7L953; by sequence model)
- Escherichia coli (strain ATCC 8739 / DSM 1576 / NBRC 3972 / NCIMB 8545 / WDCM 00012 / Crooks): wecG, UDP-N-acetyl-D-mannosaminuronic acid transferase (B1IWA5; by sequence model)
- Escherichia coli (strain K12 / DH10B): wecG, UDP-N-acetyl-D-mannosaminuronic acid transferase (B1XAG6; by sequence model)
- Escherichia coli (strain K12 / MC4100 / BW2952): wecG, UDP-N-acetyl-D-mannosaminuronic acid transferase (C4ZZ62; by sequence model)
- Escherichia coli (strain SE11): wecG, UDP-N-acetyl-D-mannosaminuronic acid transferase (B6I4D2; by sequence model)
- Escherichia coli (strain SMS-3-5 / SECEC): wecG, UDP-N-acetyl-D-mannosaminuronic acid transferase (B1LLW8; by sequence model)
- Escherichia coli (strain UTI89 / UPEC): wecG, UDP-N-acetyl-D-mannosaminuronic acid transferase (Q1R4E1; by sequence model)
- Escherichia coli O127:H6 (strain E2348/69 / EPEC): wecG, UDP-N-acetyl-D-mannosaminuronic acid transferase (B7UNB3; by sequence model)
- Escherichia coli O139:H28 (strain E24377A / ETEC): wecG, UDP-N-acetyl-D-mannosaminuronic acid transferase (A7ZTZ8; by sequence model)
- Escherichia coli O157:H7: wecG, UDP-N-acetyl-D-mannosaminuronic acid transferase (Q8XAQ3; by sequence model)
- Escherichia coli O157:H7 (strain EC4115 / EHEC): wecG, UDP-N-acetyl-D-mannosaminuronic acid transferase (B5YY43; by sequence model)
- Escherichia coli O17:K52:H18 (strain UMN026 / ExPEC): wecG, UDP-N-acetyl-D-mannosaminuronic acid transferase (B7NFA0; by sequence model)
- Escherichia coli O1:K1 / APEC: wecG, UDP-N-acetyl-D-mannosaminuronic acid transferase (A1AHW4; by sequence model)
- Escherichia coli O45:K1 (strain S88 / ExPEC): wecG, UDP-N-acetyl-D-mannosaminuronic acid transferase (B7MH59; by sequence model)
- Escherichia coli O6:H1 (strain CFT073 / ATCC 700928 / UPEC): wecG, UDP-N-acetyl-D-mannosaminuronic acid transferase (Q8FBP7; by sequence model)
- Escherichia coli O6:K15:H31 (strain 536 / UPEC): wecG, UDP-N-acetyl-D-mannosaminuronic acid transferase (Q0TAS9; by sequence model)
- Escherichia coli O7:K1 (strain IAI39 / ExPEC): wecG, UDP-N-acetyl-D-mannosaminuronic acid transferase (B7NTE7; by sequence model)
- Escherichia coli O8 (strain IAI1): wecG, UDP-N-acetyl-D-mannosaminuronic acid transferase (B7M5E2; by sequence model)
- Escherichia coli O81 (strain ED1a): wecG, UDP-N-acetyl-D-mannosaminuronic acid transferase (B7N288; by sequence model)
- Escherichia coli O9:H4 (strain HS): wecG, UDP-N-acetyl-D-mannosaminuronic acid transferase (A8A6Q0; by sequence model)
- Escherichia fergusonii (strain ATCC 35469 / DSM 13698 / CCUG 18766 / IAM 14443 / JCM 21226 / LMG 7866 / NBRC 102419 / NCTC 12128 / CDC 0568-73): wecG, UDP-N-acetyl-D-mannosaminuronic acid transferase (B7LU61; by sequence model)
- Klebsiella pneumoniae subsp. pneumoniae (strain ATCC 700721 / MGH 78578): wecG, UDP-N-acetyl-D-mannosaminuronic acid transferase (A6TGI3; by sequence model)
- Klebsiella variicola (strain 342) (Klebsiella pneumoniae): wecG, UDP-N-acetyl-D-mannosaminuronic acid transferase (B5XYX5; by sequence model)
- Pectobacterium atrosepticum (strain SCRI 1043 / ATCC BAA-672) (Erwinia carotovora subsp. atroseptica): wecG, UDP-N-acetyl-D-mannosaminuronic acid transferase (Q6CZF2; by sequence model)
- Pectobacterium carotovorum subsp. carotovorum (strain PC1): wecG, UDP-N-acetyl-D-mannosaminuronic acid transferase (C6DHE2; by sequence model)
- Photorhabdus laumondii subsp. laumondii (strain DSM 15139 / CIP 105565 / TT01) (Photorhabdus luminescens subsp. laumondii): wecG, UDP-N-acetyl-D-mannosaminuronic acid transferase (Q7MYM6; by sequence model)
- Proteus mirabilis (strain HI4320): wecG, UDP-N-acetyl-D-mannosaminuronic acid transferase (B4F1W8; by sequence model)
- Salmonella agona (strain SL483): wecG, UDP-N-acetyl-D-mannosaminuronic acid transferase (B5EZ54; by sequence model)
- Salmonella arizonae (strain ATCC BAA-731 / CDC346-86 / RSK2980): wecG, UDP-N-acetyl-D-mannosaminuronic acid transferase (A9MJ15; by sequence model)
- Salmonella choleraesuis (strain SC-B67): wecG, UDP-N-acetyl-D-mannosaminuronic acid transferase (Q57HS2; by sequence model)
- Salmonella dublin (strain CT_02021853): wecG, UDP-N-acetyl-D-mannosaminuronic acid transferase (B5FN88; by sequence model)
- Salmonella enteritidis PT4 (strain P125109): wecG, UDP-N-acetyl-D-mannosaminuronic acid transferase (B5QVI6; by sequence model)
- Salmonella gallinarum (strain 287/91 / NCTC 13346): wecG, UDP-N-acetyl-D-mannosaminuronic acid transferase (B5RFQ9; by sequence model)
- Salmonella heidelberg (strain SL476): wecG, UDP-N-acetyl-D-mannosaminuronic acid transferase (B4TB27; by sequence model)
- Salmonella newport (strain SL254): wecG, UDP-N-acetyl-D-mannosaminuronic acid transferase (B4SZ40; by sequence model)
- Salmonella paratyphi A (strain AKU_12601): wecG, UDP-N-acetyl-D-mannosaminuronic acid transferase (B5BIU3; by sequence model)
- Salmonella paratyphi A (strain ATCC 9150 / SARB42): wecG, UDP-N-acetyl-D-mannosaminuronic acid transferase (Q5PKK7; by sequence model)
- Salmonella paratyphi B (strain ATCC BAA-1250 / SPB7): wecG, UDP-N-acetyl-D-mannosaminuronic acid transferase (A9MXG7; by sequence model)
- Salmonella paratyphi C (strain RKS4594): wecG, UDP-N-acetyl-D-mannosaminuronic acid transferase (C0Q3A8; by sequence model)
- Salmonella schwarzengrund (strain CVM19633): wecG, UDP-N-acetyl-D-mannosaminuronic acid transferase (B4TNU7; by sequence model)
- Salmonella typhi: wecG, UDP-N-acetyl-D-mannosaminuronic acid transferase (Q8Z397; by sequence model)
- Salmonella typhimurium (strain LT2 / SGSC1412 / ATCC 700720): wecG, UDP-N-acetyl-D-mannosaminuronic acid transferase (P37457; by sequence model)
- Serratia proteamaculans (strain 568): wecG, UDP-N-acetyl-D-mannosaminuronic acid transferase (A8G842; by sequence model)
- Shigella boydii serotype 18 (strain CDC 3083-94 / BS512): wecG, UDP-N-acetyl-D-mannosaminuronic acid transferase (B2TTZ8; by sequence model)
- Shigella boydii serotype 4 (strain Sb227): wecG, UDP-N-acetyl-D-mannosaminuronic acid transferase (Q31UI9; by sequence model)
- Shigella dysenteriae serotype 1 (strain Sd197): wecG, UDP-N-acetyl-D-mannosaminuronic acid transferase (Q329X3; by sequence model)
- Shigella flexneri: wecG, UDP-N-acetyl-D-mannosaminuronic acid transferase (Q83IX5; by sequence model)
- Shigella flexneri serotype 5b (strain 8401): wecG, UDP-N-acetyl-D-mannosaminuronic acid transferase (Q0SYY5; by sequence model)
- Shigella sonnei (strain Ss046): wecG, UDP-N-acetyl-D-mannosaminuronic acid transferase (Q3YVG8; by sequence model)
- Yersinia pestis: wecG, UDP-N-acetyl-D-mannosaminuronic acid transferase (Q8ZAF2; by sequence model)
- Yersinia pestis (strain Pestoides F): wecG, UDP-N-acetyl-D-mannosaminuronic acid transferase (A4TRB4; by sequence model)
- Yersinia pestis bv. Antiqua (strain Angola): wecG, UDP-N-acetyl-D-mannosaminuronic acid transferase (A9R8J1; by sequence model)
- Yersinia pestis bv. Antiqua (strain Antiqua): wecG, UDP-N-acetyl-D-mannosaminuronic acid transferase (Q1CBP0; by sequence model)
- Yersinia pestis bv. Antiqua (strain Nepal516): wecG, UDP-N-acetyl-D-mannosaminuronic acid transferase (Q1CNI9; by sequence model)
- Yersinia pseudotuberculosis serotype I (strain IP32953): wecG, UDP-N-acetyl-D-mannosaminuronic acid transferase (Q66G05; by sequence model)
- Yersinia pseudotuberculosis serotype IB (strain PB1/+): wecG, UDP-N-acetyl-D-mannosaminuronic acid transferase (B2K060; by sequence model)
- Yersinia pseudotuberculosis serotype O:1b (strain IP 31758): wecG, UDP-N-acetyl-D-mannosaminuronic acid transferase (A7FD62; by sequence model)
- Yersinia pseudotuberculosis serotype O:3 (strain YPIII): wecG, UDP-N-acetyl-D-mannosaminuronic acid transferase (B1JPF1; by sequence model)

Literature: PMID:3275612
